KIRREL2: pathway-derived functional interactions
Reactome functional interaction network. Organism: Homo sapiens.

KIRREL2 is functionally linked, without direction, to [same complex, shared input] NPHS1.